Mitochondrial respiratory chain complex I
Organism: Drosophila melanogaster
Complex Portal accession: CPX-8628
Assembly: Hetero-43mer

Catalyses the first step of electron transport by the oxidation of NADH, thus providing two electrons for the reduction of ubiquinone. Electron transfer is coupled with the translocation of protons across the membrane, generating a proton motive force.

Gene Ontology: respiratory chain complex I (GO:0045271); NADH dehydrogenase (ubiquinone) activity (GO:0008137); mitochondrial electron transport, NADH to ubiquinone (GO:0006120)

Components:
1. ND-MWFE (UniProt A8DYC4), 1 copy
2. di-mu-sulfido-diiron (CHEBI:190135), 1 copy
3. tetra-mu3-sulfido-tetrairon (CHEBI:49883), 5 copies
4. FMN(3-) (CHEBI:58210), 1 copy
5. ND-B14.5A (UniProt O97418), 1 copy
6. ND2 (NADH-ubiquinone oxidoreductase chain 2, UniProt P03896), 1 copy
7. ND1 (NADH-ubiquinone oxidoreductase chain 1, UniProt P18929), 1 copy
8. ND3 (NADH-ubiquinone oxidoreductase chain 3, UniProt P18930), 1 copy
9. ND4 (NADH-ubiquinone oxidoreductase chain 4, UniProt P18931), 1 copy
10. ND5 (NADH-ubiquinone oxidoreductase chain 5, UniProt P18932), 1 copy
11. ND6 (NADH-ubiquinone oxidoreductase chain 6, UniProt P18933), 1 copy
12. ND4L (NADH-ubiquinone oxidoreductase chain 4L, UniProt P18934), 1 copy
13. ND-42 (NADH dehydrogenase [ubiquinone] 1 alpha subcomplex subunit 10, mitochondrial, UniProt P91929), 1 copy
14. ND-B15 (UniProt Q6IDF5), 1 copy
15. ND-B14.7 (UniProt Q7JYH3), 1 copy
16. ND-B14 (UniProt Q7JZK1), 1 copy
17. ND-15 (UniProt Q7K1C0), 1 copy
18. ND-AGGG (UniProt Q7PL91), 1 copy
19. ND-75 (NADH-ubiquinone oxidoreductase 75 kDa subunit, mitochondrial, UniProt Q94511), 1 copy
20. ND-ACP (Acyl carrier protein, mitochondrial, UniProt Q94519), 1 copy
21. NP15.6 (UniProt Q9V3L7), 1 copy
22. ND-B17 (UniProt Q9V3W2), 1 copy
23. ND-49 (UniProt Q9V4E0), 1 copy
24. ND-23 (NADH dehydrogenase (ubiquinone) 23 kDa subunit, UniProt Q9VF27), 1 copy
25. ND-B22 (UniProt Q9VJZ4), 1 copy
26. ND-51 (UniProt Q9VMI3), 1 copy
27. ND-13A (UniProt Q9VMU0), 1 copy
28. ND-39 (UniProt Q9VPE2), 1 copy
29. ND-B17.2 (UniProt Q9VQD7), 1 copy
30. ND-B14.5B (UniProt Q9VQM2), 1 copy
31. ND-PDSW (UniProt Q9VQR2), 1 copy
32. ND-B8 (UniProt Q9VR00), 1 copy
33. ND-13B (UniProt Q9VTB4), 1 copy
34. ND-SGDH (UniProt Q9VTU2), 1 copy
35. ND-18 (NADH dehydrogenase [ubiquinone] iron-sulfur protein 4, mitochondrial, UniProt Q9VWI0), 1 copy
36. ND-24 (UniProt Q9VX36), 1 copy
37. ND-20 (UniProt Q9VXK7), 1 copy
38. ND-B18 (UniProt Q9VXZ0), 1 copy
39. NdufV3 (UniProt Q9VZ01), 1 copy
40. ND-30 (NADH dehydrogenase [ubiquinone] iron-sulfur protein 3, mitochondrial, UniProt Q9VZU4), 1 copy
41. ND-19 (UniProt Q9W125), 1 copy
42. ND-B12 (UniProt Q9W2E8), 1 copy
43. NdufA3 (NADH dehydrogenase [ubiquinone] 1 alpha subcomplex subunit 3, UniProt Q9W380), 1 copy
44. ND-MNLL (UniProt Q9W3N7), 1 copy
45. ND-ASHI (UniProt Q9W3X7), 1 copy
46. ND-B16.6 (UniProt Q9W402), 1 copy

EC: 7.1.1.2
Rhea reactions: RHEA:29091
PDB structures: 8ESZ, 8B9Z, 8BA0
EMDB maps: EMD-28581, EMD-28582, EMD-15936, EMD-15937
Evidence: physical interaction evidence used in manual assertion (ECO:0000353); wwpdb:8ESW
References: PMID 36952377, PMID 31485716